MNXR164534: vinorine hydroxylase

Reaction: vomilenine (MNXM726775) + 2 a reduced flavin (MNXM728238) + O2 (MNXM735438) = 2 an oxidized flavin (MNXM729100) + perakine (MNXM737694) + 2 H2O (WATER)
Not balanced or not checked.
Compounds:
- vomilenine (MNXM726775; chebi:16408), C21H22N2O3, charge 0, SMILES C/C=C1/[C@@H](O)N2[C@H]3C[C@@H]1C1[C@@H](OC(C)=O)[C@@]4(C[C@@H]12)C3=NC1=C4C=CC=C1
- a reduced flavin (MNXM728238; chebi:62787), C12H11N4O2*, charge 0, SMILES [*]N1C2=CC(C)=C(C)C=C2NC2=C1NC(=O)NC2=O
- O2 (MNXM735438; chebi:15379), O2, charge 0, SMILES O=O
- an oxidized flavin (MNXM729100; chebi:60531), C12H8N4O2*, charge -1, SMILES [*]N1C2=CC(C)=C(C)C=C2N=C2C(=O)[N-]C(=O)N=C21
- perakine (MNXM737694; metacycM:CPDMETA-13651), C21H22N2O3, charge 0, SMILES CC(=O)O[C@@H]1C2[C@@H]3C[C@H]4C5=NC6=CC=CC=C6C51C[C@@H]2N4[C@@H](C)[C@@H]3C=O
- H2O (WATER; mnx:WATER), H2O, charge 0, SMILES [H]O[H]
EC numbers: 1.14.14.104 (vinorine hydroxylase)

The same reaction in each source database:
- MetaCyc RXN-19991: vomilenine + dioxygen + 2 a reduced [NADPH-hemoprotein reductase] => perakine + 2 H2O + 2 an oxidized [NADPH-hemoprotein reductase]
